One subsystem of iNRG857_1313, a genome-scale metabolic model of Escherichia coli O83:H1 str. NRG 857C: 7 reactions.

Boundary reactions, cytosol, leaves the system: P-Cresol; 5'-deoxyribose; Aminoacetaldehyde; S-Adenosyl-4-methylthio-2-oxobutanoate; (2R,4S)-2-methyl-2,3,3,4-tetrahydroxytetrahydrofuran; Oxamate.

Boundary reactions, periplasm, leaves the system: 2 3 2'3' Tetrakis beta hydroxymyristoyl D glucosaminyl 1 6 beta D glucosamine 1 4' bisphosphate.

Subsystem: Intracellular demand